MNXR179610: RXNQT-4140-(NAD)

Reaction: NADH + L-glutamate = (S)-1-pyrroline-5-carboxylate + NAD(+)
Not balanced or not checked.
Compounds:
- NADH (MNXM10; chebi:57945), C21H27N7O14P2, charge -2, SMILES NC(=O)C1=CN([C@@H]2O[C@H](COP(=O)([O-])OP(=O)([O-])OC[C@H]3O[C@@H](N4C=NC5=C4N=CN=C5N)[C@H](O)[C@@H]3O)[C@@H](O)[C@H]2O)C=CC1
- L-glutamate (MNXM741173; chebi:29985), C5H8NO4, charge -1, SMILES [NH3+][C@@H](CCC(=O)[O-])C(=O)[O-]
- (S)-1-pyrroline-5-carboxylate (MNXM1105060; chebi:17388), C5H6NO2, charge -1, SMILES O=C([O-])[C@@H]1CCC=N1
- NAD(+) (MNXM8; chebi:57540), C21H26N7O14P2, charge -1, SMILES NC(=O)C1=CC=C[N+]([C@@H]2O[C@H](COP(=O)([O-])OP(=O)([O-])OC[C@H]3O[C@@H](N4C=NC5=C4N=CN=C5N)[C@H](O)[C@@H]3O)[C@@H](O)[C@H]2O)=C1

The same reaction in each source database:
- ModelSEED rxn31050 (RXNQT-4140-(NAD); reac_1260): NAD + 1-Pyrroline-5-carboxylate = NADH + L-Glutamate
